ACAD11: innate immunity interactions
Curated in InnateDB. Organism: Homo sapiens.

- Complex of 10 interactors (physical association). anti tag coimmunoprecipitation, epithelial cell, embryonic kidney cell line, PMID 21903422
- ZMYM5 interacts with ACAD11 (physical association). anti tag coimmunoprecipitation, epithelial cell, embryonic kidney cell line, PMID 26186194